# APC membrane recruitment proteins
Organism: Homo sapiens
Source: HGNC, mainclass

Members (3):
1. AMER1, AMER2, AMER3